Part of BIAs biosynthetic pathway that ends in morphinan alkaloids
The effects of green and chemically-synthesized copper oxide nanoparticles on the production and gene expression of morphinan alkaloids in Oriental poppy. Iman khaldari, et al. Sci Rep. 2024;14(NA). PMC10933268, F1

A part of BIAs biosynthetic pathway that ends in morphinan alkaloids. The arrows indicate the enzymes which are involved in alkaloids biosynthesis. The green arrows show the investigated genes. tyrosine decarboxylase (TYDC), norcoclaurine synthase (NCS), norcoclaurine 6-O-methyltransferase (6OMT), coclaurine N-methyltransferase (CNMT), N-methylcoclaurine (NMCH), 3-Hydroxyl-N-methylcoclaurine 4-Omethyltransferase 3-hydroxylase (4'OMT), salutaridine synthase (SalSyn), salutaridinereductase (SalR), salutaridinol 7-O-acetyltransferase (SAT), thebaine 6-O-demethylase (T6ODM), codeinonereductase (COR), codeine O-demethylase (CODM) Adapted from Beaudoin and Facchini12)
